Curated chemical-gene interactions, Comparative Toxicogenomics Database
Organism: Mus musculus

Interactions in context:
- the compound inhibits the reaction [KL protein results in increased hydrolysis of Glucuronides] (PMID 14701853)
- KL protein results in increased hydrolysis of the compound (PMID 14701853)

Compound: estrone-3-glucuronide (MeSH C015856)
